# Dihydroorotate dehydrogenase (quinone), mitochondrial (gene DHODH, UniProt Q02127, HMDBP00184, locus 16q22); also called DHOdehase, Dihydroorotate oxidase

Organism: Homo sapiens
EC: 1.3.5.2
Location: Mitochondrion inner membrane; Single-pass membrane protein (Potential)
General function: Involved in catalytic activity
Specific function: Catalyzes the conversion of dihydroorotate to orotate with quinone as electron acceptor.
Domains: DHO_dh (PF01180)

## Reactions
L-Dihydroorotic acid + Quinone = Orotic acid + Hydroquinone (experimental data; R01868)

## Associated metabolites
L-Dihydroorotic acid; Orotic acid; FAD; 4,5-Dihydroorotic acid; Oxygen; Flavin mononucleotide (PMID 17139284, 17016423, 10592235); Hydrogen peroxide; Leflunomide (PMID 11752352, 10890256, 10651393, 15189743, 12063741, 12003373, 11053058, 1060033, 10878294, 10878295, 9666414, 17604599); Atovaquone (PMID 10658902, 15044733, 7726490, 7909690, 9425362, 11752352)

## Pathways
Beta Ureidopropionase Deficiency (SMP00172); Dihydropyrimidinase Deficiency (SMP00178); MNGIE (Mitochondrial Neurogastrointestinal Encephalopathy) (SMP00202); Pyrimidine metabolism (map00240); Pyrimidine metabolism (map00240); UMP biosynthesis via de novo pathway; UMP Synthase Deficiency (Orotic Aciduria) (SMP00219)

## Gene Ontology
Biological process: positive regulation of apoptotic process; pyrimidine nucleoside biosynthetic process; 'de novo' pyrimidine nucleobase biosynthetic process; 'de novo' UMP biosynthetic process; regulation of mitochondrial fission
Cellular component: integral to membrane; mitochondrial inner membrane
Component: cell part; membrane
Function: catalytic activity; oxidoreductase activity; oxidoreductase activity, acting on the ch-ch group of donors; dihydroorotate oxidase activity; oxidoreductase activity, acting on the ch-ch group of donors, quinone or related compound as acceptor; dihydroorotate dehydrogenase activity
Molecular function: dihydroorotate oxidase activity; dihydroorotate dehydrogenase activity
Process: metabolic process; nitrogen compound metabolic process; cellular nitrogen compound metabolic process; nucleobase, nucleoside, nucleotide and nucleic acid metabolic process; nucleobase, nucleoside and nucleotide metabolic process; nucleoside phosphate metabolic process; nucleotide metabolic process; cellular metabolic process; oxidation reduction; pyrimidine nucleotide metabolic process; pyrimidine nucleotide biosynthetic process; cellular aromatic compound metabolic process; nucleobase metabolic process; pyrimidine base metabolic process; pyrimidine base biosynthetic process; 'de novo' pyrimidine base biosynthetic process; pyrimidine nucleoside monophosphate biosynthetic process; pyrimidine ribonucleoside monophosphate biosynthetic process; ump biosynthetic process

## References
PMID 14702039, PMID 15489334, PMID 1446837, PMID 7487077, PMID 8925840, PMID 10673429, PMID 19915526